Source: MetaCyc pathway diagram

Processes:
1. AMP + H2O => D-ribofuranose 5-phosphate + adenine
   catalysed by: Amn (needs or is activated by MgATP2-) (inhibited by phosphate, formycin 5'-PO4)

Pathway name: adenosine nucleotides degradation III

Identifier: PWY-6617
